AMP biosynthesis via salvage pathway in Bartonella bacilliformis (strain ATCC 35685 / KC583 / Herrer 020/F12,63)

Class: Purine metabolism

Sub-pathway: AMP from ADP
Step 1 of 1: Adenylate kinase, gene adk (BARBAKC583_0719), UniProt A1USR5, EC 2.7.4.3
  AMP + ATP = 2 ADP [RHEA:12973]
  Location: Cytoplasm
  Evidence for the pathway: by sequence model
